osmoprotectant transport system substrate-binding protein
KEGG ortholog K05845
Symbol: opuC

## Pathways
- ABC transporters (map02010)

## Functional classification
- KEGG Orthology (KO) > Brite Hierarchies > Protein families: signaling and cellular processes > Transporters
- Transporters > ABC transporters, prokaryotic type > Mineral and organic ion transporters > Osmoprotectant transporter

## Genes in model organisms
- Escherichia coli K-12 MG1655: osmF
- Bacillus subtilis subsp. subtilis 168: opuBC, opuCC
- Mycobacterium tuberculosis H37Rv: proX
- Pseudomonas aeruginosa PAO1: PA3889

## Cross-references
- COG: COG1732
- TC: 3.A.1.12

## References
- Lin Y and Hansen JN. Characterization of a chimeric proU operon in a subtilin-producing mutant of Bacillus subtilis 168. J Bacteriol 177:6874-80 (1995) PMID:7592481
- Kappes RM et al. Three transport systems for the osmoprotectant glycine betaine operate in Bacillus subtilis: characterization of OpuD. J Bacteriol 178:5071-9 (1996) PMID:8752321
- Kappes RM et al. Two evolutionarily closely related ABC transporters mediate the uptake of choline for synthesis of the osmoprotectant glycine betaine in Bacillus subtilis. Mol Microbiol 32:203-16 (1999) doi:10.1046/j.1365-2958.1999.01354.x
